Drug: Buntanetap tartrate (USAN)
KEGG drug D12319

## Properties
Formula: C20H23N3O2. C4H6O6
Exact mass: 487.1955
Mol weight: 487.50

## Efficacy
Neurodegenerative diseases agent, Acetylcholinesterase inhibitor

## Targets
ACHE

## Pathways of the targets
Glycerophospholipid metabolism (hsa00564)
Cholinergic synapse (hsa04725)

## Class
Neuropsychiatric agent
DG01595  Cholinesterase inhibitor
DG01593  Acetylcholinesterase inhibitor

## Classification
Drug groups > Neuropsychiatric agent > DG01595  Cholinesterase inhibitor > DG01593  Acetylcholinesterase inhibitor > DG03220  Buntanetap
Target-based classification of drugs > Enzymes > Hydrolases (EC3) > Carboxylic-ester hydrolases > ACHE

## Comment
Treatment of neurodegenerative diseases (Alzheimer's, Parkinson's)
Chemical structure group: DG03220

## Cross-references
CAS: 865795-23-9
PubChem: 497620732
